# PAX3-FOXO1 fusion
KEGG variant 2308v1, Homo sapiens
Type: 
Gene: FOXO1  forkhead box protein O1

Variations:
- translocation t(2;13)(q35;q14); COSF: 248 343

Networks:
- Transcription (cancer) (nt06240)

Diseases:
- Rhabdomyosarcoma (H00037)

References:
- Helman LJ and Meltzer P. Mechanisms of sarcoma development. Nat Rev Cancer 3:685-94 (2003) doi:10.1038/nrc1168
- Thway K. Pathology of soft tissue sarcomas. Clin Oncol (R Coll Radiol) 21:695-705 (2009) doi:10.1016/j.clon.2009.07.016
